Organism: Homo sapiens

Steps:

Step 1: Defective APRT does not convert adenine to AMP
Failed reaction: it does not take place, and no products form. Normal inputs: Ade + PRPP
Location: cytosol
Defective catalyst: APRT dimer mutants, lacking its normal adenine phosphoribosyltransferase activity (EC 2.4.2.7)
Normally in humans, adenine generated in processes such as polyamine biosynthesisis can be salvaged by conversion to AMP, catalyzed by APRT (adenine phosphoribosyltransferase). In the absence of APRT activity, however, accumulated adenine is instead converted to 2,8-dioxo-adenine. Accumulation of insoluble crystals of 2,8-dioxo-adenine in the kidneys causes the kidney damage that is a major symptom of APRT deficiency in humans (Van Acker et al. 1977; Bollée et al. 2012). Three missense mutant alleles are annotated here (Chen et al. 1991; Hidaka et al. 1988; Sahota et al. 1994); nonsense, insertion-deletion, and splice-site mutations have also been reported (reviewed by Bollée et al. 2012).
Where:
  Ade = adenine
  PRPP = 5-O-phosphonato-alpha-D-ribofuranosyl diphosphate(5-)
  APRT dimer mutants = any of APRT D65V dimer, APRT L110P dimer, APRT M136T dimer
  APRT D65V dimer = complex of 2 APRT D65V
  APRT L110P dimer = complex of 2 APRT L110P
  APRT M136T dimer = complex of 2 APRT M136T
PMID: 1746557, 7915931, 865583, 22700886, 3343350

Members (1): APRT

Pathway: Defective APRT disrupts adenine salvage
Reactome R-HSA-9734195

Parent pathway: Nucleotide salvage defects

Normally in humans, adenine formed in processes such as polyamine biosynthesis can be salvaged by conversion to AMP, catalyzed by APRT (adenine phosphoribosyltransferase). In the absence of APRT activity, however, accumulated adenine is instead converted to 2,8-dioxo-adenine. Accumulation of insoluble crystals of 2,8-dioxo-adenine in the kidneys causes the kidney damage that is a major symptom of APRT deficiency in humans (Van Acker et al. 1977; Bollée et al. 2012).
PMID: 865583, 22700886